# Evofosfamide (JAN/USAN/INN)
KEGG drug D10704

[Properties]
* Formula: C9H16Br2N5O4P
* Exact mass: 446.9307
* Mol weight: 449.04

[Efficacy]
* Antineoplastic, Alkylating agent

[Classification]
* Prodrugs [br08324.html]

[Comment]
* Active form of prodrug: Bromo-isophosphoramide mustard

[Cross-references]
* CAS: 918633-87-1
* PubChem: 254741665
